NFKB signaling by oncogenic pathways in GBM
Nuclear factor-κB in glioblastoma: insights into regulators and targeted therapy. Kirk E. Cahill, et al. Neuro Oncol. 2016 Mar;18(3):329-339. PMC4767244, Fig. 3

Modulation of NF-κB signaling by oncogenic pathways in GBM. The link between the primary oncogenic pathways active in GBM and the NF-κB system are illustrated. Oncogenic pathways are shaded in red and tumor suppressor pathways in blue. The RTKs, EGFR and PDGFR, induce NF-κB activation via a number of interrelated pathways, and a reciprocal relationship between EGFR amplification and NFKB1A deletion is seen. Loss of tumor suppressors such as PTEN, NF1, and ARF promote NF-κB activity because of their physiological role in attenuating the NF-κB response. The p53 pathway is a tumor suppressor response modified in virtually all GBMs. A reciprocal association between p53 and NF-κB signaling is evident at multiple pre- and postnuclear translocational points. In addition to cell-intrinsic responses, the inflammatory GBM microenvironment contributes to high NF-κB activity by triggering canonical and noncanonical signaling.

Possible Homo sapiens genes, matched automatically to the figure's text: EGFR, NUMBL, GAB1, NF1, CYLD, PTEN, ATM, ING4
